Reaction: (9Z)-hexadecenoyl-CoA (MNXM1364251) + 1-octadec-9-enoyl-sn-glycerol 3-phosphate (MNXM145555) = 1-(9Z)-octadecenoyl,2-(9Z)-hexadecenoyl-sn-glycerol 3-phosphate (MNXM147356) + CoA (MNXM727276)
Not balanced or not checked.
Compounds:
- (9Z)-hexadecenoyl-CoA (MNXM1364251; chebi:61540), C37H60N7O17P3S, charge -4, SMILES CCCCCC/C=C\CCCCCCCC(=O)SCCNC(=O)CCNC(=O)[C@H](O)C(C)(C)COP(=O)([O-])OP(=O)([O-])OC[C@H]1O[C@@H](N2C=NC3=C2N=CN=C3N)[C@H](O)[C@@H]1OP(=O)([O-])[O-]
- 1-octadec-9-enoyl-sn-glycerol 3-phosphate (MNXM145555; biggM:1odec9eg3p)
- 1-(9Z)-octadecenoyl,2-(9Z)-hexadecenoyl-sn-glycerol 3-phosphate (MNXM147356; biggM:pa1819Z1619Z)
- CoA (MNXM727276; chebi:57287), C21H32N7O16P3S, charge -4, SMILES CC(C)(COP(=O)([O-])OP(=O)([O-])OC[C@H]1O[C@@H](N2C=NC3=C2N=CN=C3N)[C@H](O)[C@@H]1OP(=O)([O-])[O-])[C@@H](O)C(=O)NCCC(=O)NCCS

The same reaction in each source database:
- BiGG: Coenzyme A + 1-(9Z)-octadecenoyl,2-(9Z)-hexadecenoyl-sn-glycerol 3-phosphate = Hexadecenoyl-CoA (n-C16:1CoA) + 1-octadec-9-enoyl-sn-glycerol 3-phosphate

Names: 1-9-Octadecenoyl-sn-glycerol-3-phosphate O-acyltransferase (C16:1(9Z)) (CoA Substrate)

Source identifiers: BiGG AGPATCOA_OLE_HDE_c
MetaNetX MNXR154489
